# nuoABCEFGHIJKLMN

Organism: Escherichia coli K-12 MG1655
Source: RegulonDB 14.5
Location: 2390048-2405072, reverse strand
Promoter sequences: the transcription start is the capital letter

Genes in order:
1. nuoA (b2288): NADH:quinone oxidoreductase subunit A
2. nuoB (b2287): NADH:quinone oxidoreductase subunit B
3. nuoC (b2286): NADH:quinone oxidoreductase subunit CD
4. nuoE (b2285): NADH:quinone oxidoreductase subunit E
5. nuoF (b2284): NADH:quinone oxidoreductase subunit F
6. nuoG (b2283): NADH:quinone oxidoreductase subunit G
7. nuoH (b2282): NADH:quinone oxidoreductase subunit H
8. nuoI (b2281): NADH:quinone oxidoreductase subunit I
9. nuoJ (b2280): NADH:quinone oxidoreductase subunit J
10. nuoK (b2279): NADH:quinone oxidoreductase subunit K
11. nuoL (b2278): NADH:quinone oxidoreductase subunit L
12. nuoM (b2277): NADH:quinone oxidoreductase subunit M
13. nuoN (b2276): NADH:quinone oxidoreductase subunit N

Transcription units:
- nuoM, nuoN, from promoter nuoMp; ends at a mapped terminator. Weak evidence, PMID 16862137.
- nuoA, nuoB, nuoC, nuoE, nuoF, nuoG, nuoH, nuoI, nuoJ, nuoK, nuoL, nuoM, nuoN; activated by Cra. Weak evidence, PMID 29394395.
- nuoA, nuoB, nuoC, nuoE, nuoF, nuoG, nuoH, nuoI, nuoJ, nuoK, nuoL, nuoM, nuoN, from promoter nuoAp2 (sigma70), start -90 from nuoA, sequence atagaaaggagtaaaaaaccacatcaattagctgtataaaagaatttctacagtgattgtAaggttttttttattcctccc; activated by NarL-phosphorylated; repressed by IHF, ArcA-phosphorylated, FNR, RyhB; ends at a mapped terminator. Weak evidence, PMID 35863511, 7607227, 7730262, 15035009, 21272324, 28760851, 31964733, 23274360.
- nuoA, nuoB, nuoC, nuoE, nuoF, nuoG, nuoH, nuoI, nuoJ, nuoK, nuoL, nuoM, nuoN, from promoter nuoAp1, start -263 from nuoA, sequence tcctgtcaaaatagacccgtattttttccattgcttcacaacggacacgattcaacaacaTctaattatcctggagtcgtc; activated by Fis; repressed by RyhB; ends at a mapped terminator. Weak evidence, PMID 7565112, 7690854, 9495756, 31964733, 23274360, 21272324.
